A compound

## Reactions
  Wieland-Gumlich aldehyde + Acetyl-CoA <=> this compound + CoA (R13335, EC 2.3.1.326)

## Pathways
  Indole alkaloid biosynthesis (map00901)
  Biosynthesis of secondary metabolites (map01110)

The compound described above: Diaboline
KEGG compound C22926
